Tetrahydrofolate interconversion in Salinibacter ruber (strain DSM 13855 / M31)

Class: One-carbon metabolism

Member: Bifunctional protein FolD, gene folD (SRU_1839), UniProt Q2S1I0, EC 1.5.1.5, 3.5.4.9
  (6R)-5,10-methylene-5,6,7,8-tetrahydrofolate + NADP(+) = (6R)-5,10-methenyltetrahydrofolate + NADPH [RHEA:22812]
  (6R)-5,10-methenyltetrahydrofolate + H2O = (6R)-10-formyltetrahydrofolate + H(+) [RHEA:23700]
  Function: Catalyzes the oxidation of 5,10-methylenetetrahydrofolate to 5,10-methenyltetrahydrofolate and then the hydrolysis of 5,10-methenyltetrahydrofolate to 10-formyltetrahydrofolate.
  Evidence for the pathway: by sequence model
Member: Serine hydroxymethyltransferase, gene glyA (SRU_0775), UniProt Q2S4G9, EC 2.1.2.1
  (6R)-5,10-methylene-5,6,7,8-tetrahydrofolate + glycine + H2O = (6S)-5,6,7,8-tetrahydrofolate + L-serine [RHEA:15481]
  Cofactors: pyridoxal 5'-phosphate
  Location: Cytoplasm
  Evidence for the pathway: by sequence model
